lipoamide dehydrogenase-Val lipoamide dehydrogenase (E3 subunit); Lpd-Val (lpdV, PA2250)

Organism: Pseudomonas aeruginosa PAO1
Location: Cytoplasmic
General function: generation of precursor metabolites and energy, oxoacid metabolic process, cellular amino acid metabolic process, cell redox homeostasis, oxidation-reduction process
Specific function: dihydrolipoyl dehydrogenase activity, oxidoreductase activity, acting on a sulfur group of donors, NAD(P) as acceptor, flavin adenine dinucleotide binding, oxidoreductase activity

Gene Ontology:
Function: dihydrolipoyl dehydrogenase activity; oxidoreductase activity, acting on a sulfur group of donors, NAD(P) as acceptor; flavin adenine dinucleotide binding; oxidoreductase activity
Process: generation of precursor metabolites and energy; oxoacid metabolic process; cellular amino acid metabolic process; cell redox homeostasis; oxidation-reduction process